Organism: Sinorhizobium medicae (strain WSM419) (Ensifer medicae)

Sub-pathway: glycine from L-threonine
Step 1 of 2: L-threonine 3-dehydrogenase, gene tdh (Smed_2224), UniProt A6UBM6, EC 1.1.1.103
  L-threonine + NAD(+) = (2S)-2-amino-3-oxobutanoate + NADH + H(+) [RHEA:13161]
  Cofactors: Zn(2+)
  Location: Cytoplasm
  Function: Catalyzes the NAD(+)-dependent oxidation of L-threonine to 2-amino-3-ketobutyrate.
  Evidence for the pathway: by sequence model

Pathway: L-threonine degradation via oxydo-reductase pathway (amino-acid degradation) in Sinorhizobium medicae (strain WSM419) (Ensifer medicae).
